EC 4.2.1.36: homoaconitate hydratase

Reaction catalysed:
- (2R,3S)-homoisocitrate = cis-homoaconitate + H2O
Other names: 2-hydroxybutane-1,2,4-tricarboxylate hydro-lyase; cis-homoaconitase; HACN; homoaconitase
Comments:
- The enzyme from the hyperthermophilic eubacterium Thermus thermophilus can catalyze the reaction shown above but cannot catalyze the previously described reaction, i.e. formation of homocitrate by hydration of cis-homoaconitate.
- The enzyme responsible for the conversion of cis-homoaconitate into homocitrate in T.thermophilus is unknown at present but the reaction can be catalyzed in vitro using EC 4.2.1.3 from pig.
Class: Lyases (EC 4.-.-.-) > Carbon-oxygen lyases (EC 4.2.-.-) > Hydro-lyases (EC 4.2.1.-)
Rhea reactions: (2R,3S)-homoisocitrate = cis-homoaconitate + H2O (RHEA:15485)
Cofactors recorded on its proteins: [4Fe-4S] cluster (20)
Pathways recorded on its proteins:
- Amino-acid biosynthesis; L-lysine biosynthesis via AAA pathway; L-alpha-aminoadipate from 2-oxoglutarate (21)

Swiss-Prot proteins (21 in 20 organisms):
- Aspergillus fumigatus (strain ATCC MYA-4609 / CBS 101355 / FGSC A1100 / Af293) (Neosartorya fumigata): lys4 (Q4WUL6)
- Aspergillus nidulans (strain FGSC A4 / ATCC 38163 / CBS 112.46 / NRRL 194 / M139) (Emericella nidulans): lys4 (Q92412)
- Aspergillus niger (strain ATCC MYA-4892 / CBS 513.88 / FGSC A1513): lysA (Q58FL6)
- Aspergillus oryzae (strain ATCC 42149 / RIB 40) (Yellow koji mold): lys4 (Q2U9G3)
- Candida albicans (strain SC5314 / ATCC MYA-2876) (Yeast): LYS4 (Q5A644)
- Candida glabrata (strain ATCC 2001 / BCRC 20586 / JCM 3761 / NBRC 0622 / NRRL Y-65 / CBS 138) (Yeast) (Nakaseomyces glabratus): LYS4 (Q6FM51)
- Chaetomium globosum (strain ATCC 6205 / CBS 148.51 / DSM 1962 / NBRC 6347 / NRRL 1970) (Soil fungus): LYS4 (Q2GN26)
- Cryptococcus deneoformans (strain B-3501A) (Cryptococcus neoformans var. neoformans serotype D): LYS4 (P0CM03)
- Cryptococcus deneoformans (strain JEC21 / ATCC MYA-565) (Cryptococcus neoformans var. neoformans serotype D): LYS4 (P0CM02)
- Debaryomyces hansenii (strain ATCC 36239 / CBS 767 / BCRC 21394 / JCM 1990 / NBRC 0083 / IGC 2968) (Yeast) (Torulaspora hansenii): LYS4 (Q6BM98)
- Eremothecium gossypii (strain ATCC 10895 / CBS 109.51 / FGSC 9923 / NRRL Y-1056) (Yeast) (Ashbya gossypii): LYS4 (Q75DX9)
- Gibberella zeae (strain ATCC MYA-4620 / CBS 123657 / FGSC 9075 / NRRL 31084 / PH-1) (Wheat head blight fungus) (Fusarium graminearum): LYS4 (Q4HVQ9)
- Kluyveromyces lactis (strain ATCC 8585 / CBS 2359 / DSM 70799 / NBRC 1267 / NRRL Y-1140 / WM37) (Yeast) (Candida sphaerica): LYS4 (Q6CT61)
- Lodderomyces parapsilosis (Yeast) (Candida parapsilosis): LYS4 (Q2HZ33)
- Mycosarcoma maydis (Corn smut fungus) (Ustilago maydis): LYS4 (Q4P521)
- Neurospora crassa (strain ATCC 24698 / 74-OR23-1A / CBS 708.71 / DSM 1257 / FGSC 987): lys-4 (Q870W1)
- Saccharomyces cerevisiae (strain ATCC 204508 / S288c) (Baker's yeast): LYS4 (P49367)
- Schizosaccharomyces pombe (strain 972 / ATCC 24843) (Fission yeast): lys2 (Q9UT74)
- Thermus thermophilus (strain ATCC BAA-163 / DSM 7039 / HB27): hacA (Q9ZNE0), hacB (Q9ZND9)
- Yarrowia lipolytica (strain CLIB 122 / E 150) (Yeast) (Candida lipolytica): LYS4 (Q6C791)
